Left side:
- 2-hydroxy-17beta-estradiol [2-hydroxy-17β-estradiol]: CHEBI:28744; formula C18H24O3, charge 0; SMILES C[C@]12CC[C@@H]3c4cc(O)c(O)cc4CC[C@H]3[C@@H]1CC[C@@H]2O
- S-adenosyl-L-methionine [S-adenosyl-L-methionine zwitterion]: CHEBI:59789; formula C15H23N6O5S, charge 1; SMILES C[S+](CC[C@H]([NH3+])C(=O)[O-])C[C@H]1O[C@@H](n2cnc3c(N)ncnc32)[C@H](O)[C@@H]1O
Right side:
- 2-methoxy-17beta-estradiol [2-methoxy-17β-estradiol]: CHEBI:28955; formula C19H26O3, charge 0; SMILES COc1cc2c(cc1O)CC[C@@H]1[C@@H]2CC[C@]2(C)[C@@H](O)CC[C@@H]12
- S-adenosyl-L-homocysteine [S-adenosyl-L-homocysteine zwitterion]: CHEBI:57856; formula C14H20N6O5S, charge 0; SMILES Nc1ncnc2c1ncn2[C@@H]1O[C@H](CSCC[C@H]([NH3+])C(=O)[O-])[C@@H](O)[C@H]1O
- H(+) [hydron]: CHEBI:15378; formula H, charge 1; SMILES [H+]
Reaction SMILES (left to right): [H][C@@]12CCC3=C(C=C(O)C(O)=C3)[C@@]1([H])CC[C@]1(C)[C@@H](O)CC[C@@]21[H].C[S+](CC[C@H]([NH3+])C(=O)[O-])C[C@H]1O[C@@H](N2C=NC3=C2N=CN=C3N)[C@H](O)[C@@H]1O>>[H][C@@]12CCC3=C(C=C(OC)C(O)=C3)[C@@]1([H])CC[C@]1(C)[C@@H](O)CC[C@@]21[H].NC1=NC=NC2=C1N=CN2[C@@H]1O[C@H](CSCC[C@H]([NH3+])C(=O)[O-])[C@@H](O)[C@H]1O.[H+]
Status: approved, chemically balanced.

Enzymes curated in Swiss-Prot (6 proteins, 6 organisms):
- Homo sapiens (Human): COMT, Catechol O-methyltransferase (P21964; physiological direction left-to-right; experimental; PMID:11559542)
- Bos taurus (Bovine): COMT, Catechol O-methyltransferase (A7MBI7; physiological direction left-to-right; by similarity)
- Equus caballus (Horse): COMT, Catechol O-methyltransferase (Q5H879; physiological direction left-to-right; by similarity)
- Mus musculus (Mouse): Comt, Catechol O-methyltransferase (O88587; physiological direction left-to-right; by similarity)
- Rattus norvegicus (Rat): Comt, Catechol O-methyltransferase (P22734; physiological direction left-to-right; by similarity)
- Sus scrofa (Pig): COMT, Catechol O-methyltransferase (Q99028; physiological direction left-to-right; by similarity)

Literature: PMID:11559542

These participants make up RHEA:53088: 2-hydroxy-17beta-estradiol + S-adenosyl-L-methionine = 2-methoxy-17beta-estradiol + S-adenosyl-L-homocysteine + H(+)
